Organism: Arabidopsis thaliana
Source: PlantGSEA

Genes (17):
TPS8 GBSS1 APL3 TPPG BMY3 TPS9 DBE1 SS3 TPS5 BAM2 PGLCT GPT2 ATHXK4 ISA3 AT5G65685 TPS11 AT1G74910

Set: LI_5-POINT_SD-DIURNAL-CYCLE_DIFF
Significantly-expression across genotypes over the five time points during the SD diurnal cycle. (Table S1 PubmedID:19154206)
Collection: Literature
